MNXR174707: monosaccharide-transporting ATPase

Reaction: H(+) (MNXM1) [side 1] + ADP (MNXM40333) [side 1] + L-dihydrostreptose (MNXM59375) [side 1] + phosphate (MNXM9) [side 1] = ATP (MNXM3) [side 1] + L-dihydrostreptose (MNXM59375) [side 2] + H2O (WATER) [side 1]
Mass and charge balanced. Transport between compartments.
Compounds:
- H(+) (MNXM1; mnx:PROTON), H, charge 1, SMILES [H+]
- ADP (MNXM40333; chebi:456216), C10H12N5O10P2, charge -3, SMILES NC1=NC=NC2=C1N=CN2[C@@H]1O[C@H](COP(=O)([O-])OP(=O)([O-])[O-])[C@@H](O)[C@H]1O
- L-dihydrostreptose (MNXM59375; metacycM:CPD-11899), C6H12O5, charge 0, SMILES C[C@@H]1O[C@H](O)[C@H](O)[C@@]1(O)CO
- phosphate (MNXM9; chebi:43474), HO4P, charge -2, SMILES [H]OP(=O)([O-])[O-]
- ATP (MNXM3; chebi:30616), C10H12N5O13P3, charge -4, SMILES NC1=NC=NC2=C1N=CN2[C@@H]1O[C@H](COP(=O)([O-])OP(=O)([O-])OP(=O)([O-])[O-])[C@@H](O)[C@H]1O
- H2O (WATER; mnx:WATER), H2O, charge 0, SMILES [H]O[H]
EC numbers: 3.6.3.17 (Transferred entry: 7.5.2.8)

The same reaction in each source database:
- ModelSEED rxn18385 (monosaccharide-transporting ATPase; 3.6.3.17-RXN.ce.metaexp.CPD-11899_CPD-11899; ATP phosphohydrolase (monosaccharide-importing)): H2O [inside] + ATP [inside] + L-dihydrostreptose [outside] = ADP [inside] + Phosphate [inside] + H+ [inside] + L-dihydrostreptose [inside]
